Equilin
Homo sapiens, Comparative Toxicogenomics Database, MeSH D004857

Equilin binds to protein:
- ESR1 (PMID 21138273)
- RXRA (PMID 31566444)

Equilin results in increased expression of mRNA:
- TFF1 (PMID 22562034)
- UTRN (PMID 22028826)

Equilin affects the localization of protein:
- AR (PMID 28478275)

Equilin results in increased activity of protein:
- ESR1 (PMID 22562034)

Interactions in context:
- Equilin inhibits the reaction [[Dexamethasone co-treated with Rosiglitazone co-treated with 1-Methyl-3-isobutylxanthine co-treated with INS protein] results in increased expression of and results in increased secretion of ADIPOQ protein] (PMID 29782964)
- Equilin binds to and results in increased activity of AR protein (PMID 28478275)
- Equilin inhibits the reaction [[6-fluorotestosterone co-treated with Norgestrel] binds to and results in increased activity of AR protein] (PMID 33049310)
- Equilin binds to and results in increased activity of ESR1 protein (PMID 33049310)
- Fulvestrant inhibits the reaction [Equilin results in increased activity of ESR1 protein] (PMID 22562034)
- Equilin binds to and results in increased activity of ESR2 protein (PMID 33049310)
- Equilin inhibits the reaction [[Dexamethasone co-treated with Rosiglitazone co-treated with 1-Methyl-3-isobutylxanthine co-treated with INS protein] results in increased expression of FABP4 protein] (PMID 29782964)
- Equilin inhibits the reaction [GSTP1 protein results in increased metabolism of 1-chloro-2,4-dinitrobenzene-glutathione conjugate] (PMID 23769903)
- Equilin binds to and results in increased activity of NR1I2 protein (PMID 33049310)
- Fulvestrant inhibits the reaction [Equilin results in increased expression of TFF1 mRNA] (PMID 22562034)
- Equilin binds to and results in increased activity of THRA protein (PMID 33049310)

Effects on cell and tissue processes:
- Equilin results in increased cell population proliferation, in Breast, Cell Line, Tumor (PMID 21138273)
- Equilin results in decreased lipoprotein oxidation, in Plasma (PMID 11723413)
- Equilin inhibits the reaction [[Dexamethasone co-treated with Rosiglitazone co-treated with 1-Methyl-3-isobutylxanthine co-treated with INS protein] results in increased positive regulation of lipid storage], in Subcutaneous Fat, Stem Cells, Cells, Cultured (PMID 29782964)
